A biochemical reaction

[Equation]
1-Phosphatidyl-D-myo-inositol 4,5-bisphosphate + H2O <=> 1-Phosphatidyl-1D-myo-inositol 5-phosphate + Orthophosphate

[Compounds]
- H2O (C00001, H2O)
- Orthophosphate (C00009, H3PO4)
- 1-Phosphatidyl-D-myo-inositol 4,5-bisphosphate (C04637, C11H19O19P3R2)
- 1-Phosphatidyl-1D-myo-inositol 5-phosphate (C11557, C11H18O16P2R2)

[Substrate-product pairs]
- 1-Phosphatidyl-D-myo-inositol 4,5-bisphosphate / 1-Phosphatidyl-1D-myo-inositol 5-phosphate (RC00078)

This reaction is 1-phosphatidyl-1D-myo-inositol-4,5-bisphosphate 4-phosphohydrolase.
KEGG reaction R08981

[Enzymes]
- phosphatidylinositol-4,5-bisphosphate 4-phosphatase (EC 3.1.3.78)

[Orthologs]
- phosphatidylinositol-4,5-bisphosphate 4-phosphatase (TMEM55, K13084): human PIP4P2, PIP4P1
- phosphatidylinositol-4,5-bisphosphate 4-phosphatase (ipgD, sopB, K13085)

[Cross-references]
- RHEA: 25677
